Congenital Lactic Acidosis (SMP0000546, PW000522)

Organism: Homo sapiens
Category: Metabolite Pathway / Disease

Summary:
Congenital lactic acidosis, also known as CLA, is an inherited inborn error of metabolism (IEM) characterized by the build-up of lactic acid in the body (lactic acidosis). The incidence of congenital lactic acidosis is unknown. One estimate places the incidence at 250-300 live births per year in the United States. CLA is typically caused by a mutation in the genes encoding the pyruvate dehydrogenase complex (PDC) leading to deficiencies in the function and efficiency of pyruvate dehydrogenase complex proteins, which are located in the mitochondria. Collectively the PDC converts pyruvate, NAD+, coenzyme A into acetyl-CoA, CO2, and NADH. While CLA-associated defects have been identified in all 3 enzymes of the PDC complex, the E1-alpha subunit is the most commonly mutated form. Defects in the citric acid cycle due to PDC deficiency deprives the body of energy and leads to an abnormal build-up of lactic acid in tissues and biofluids. CLA has either an autosomal recessive or X-linked mode of inheritance. There are two forms of CLA: severe and mild. Severe cases of CLA manifest in the neonatal period while milder cases may not manifest until early adulthood. Symptoms may be persistent or brought on by an event causing stress, such as an asthma attack, seizure, or infection. Symptoms in the neonatal form of CLA include hypotonia, lethargy, vomiting, and tachypnea. As the disease progresses, it can cause developmental delays, cognitive disabilities, abnormal development of the face and head, and organ failure. Treatments for CLA that are occasionally used include the ketogenic diet and dichloroacetate.

Reactions and transport:
1. Transport: Pyruvic acid [Cytosol] => Pyruvic acid [Mitochondrial Matrix]; transporter: Mitochondrial pyruvate carrier 1 (MPC1) in Mitochondrial Matrix
2. Pyruvic acid + Adenosine triphosphate + Hydrogen carbonate => Oxalacetic acid + Phosphate + Adenosine diphosphate; catalysed by Pyruvate carboxylase, mitochondrial (PC); EC 6.4.1.1; in Mitochondrial Matrix
3. Pyruvic acid + Coenzyme A + NAD => Acetyl-CoA + Carbon dioxide + NADH; catalysed by Pyruvate dehydrogenase complex (DLAT, PDHB, DLD, PDHA1); EC 1.2.4.1; in Mitochondrial Matrix
4. Acetyl-CoA + Water + Oxalacetic acid => Coenzyme A + Citric acid; catalysed by Citrate synthase, mitochondrial (CS); EC 2.3.3.1; in Mitochondrial Matrix
5. Citric acid <=> Water + cis-Aconitic acid; catalysed by Aconitate hydratase, mitochondrial (ACO2); EC 4.2.1.3; in Mitochondrion
6. Water + cis-Aconitic acid <=> Isocitric acid; catalysed by Aconitate hydratase, mitochondrial (ACO2); EC 4.2.1.3; in Mitochondrion
7. Isocitric acid + NAD => Carbon dioxide + Oxoglutaric acid + NADH + Hydrogen Ion; catalysed by Isocitrate dehydrogenase (IDH3G, IDH3B, IDH3A); EC 1.1.1.41; in Mitochondrial Matrix
8. Coenzyme A + Oxoglutaric acid + NAD => Succinyl-CoA + Carbon dioxide + NADH + Hydrogen Ion; catalysed by Oxoglutarate dehydrogenase complex (DHTKD1, DLST, DLD); EC 1.2.4.2; in Mitochondrial Matrix
9. Succinyl-CoA + Phosphate + Guanosine diphosphate <=> Succinic acid + Coenzyme A + Guanosine triphosphate; catalysed by Succinyl-CoA ligase (SUCLG2, SUCLG1); in Mitochondrial Matrix
10. Coenzyme Q10 + Succinic acid + FAD <=> Fumaric acid + FADH + QH2; catalysed by Succinate dehydrogenase (SDHC, SDHB, SDHD, SDHA); EC 1.3.5.1; in Mitochondrial Inner Membrane
11. L-Malic acid + NAD <=> Oxalacetic acid + NADH + Hydrogen Ion; catalysed by Malate dehydrogenase, cytoplasmic (MDH1); in Mitochondrial Matrix
12. L-Malic acid <=> Fumaric acid + Water; catalysed by Fumarate hydratase, mitochondrial (FH); EC 4.2.1.2; in Mitochondrial Matrix

Linked pathways:
Glutamate Metabolism (SMP0000072) via Oxoglutaric acid; Ketone Body Metabolism (SMP0000071) via Acetyl-CoA; Valine, Leucine, and Isoleucine Degradation (SMP0000032) via Acetyl-CoA; Oxidation of Branched-Chain Fatty Acids (SMP0000030) via Acetyl-CoA; Lysine Degradation (SMP0000037) via Acetyl-CoA; Glycolysis (SMP0000040) via Pyruvic acid; Alanine Metabolism (SMP0000055) via Oxalacetic acid, Oxoglutaric acid; Fatty Acid Metabolism (SMP0000051) via Acetyl-CoA; Urea Cycle (SMP0000059) via Fumaric acid; Aspartate Metabolism (SMP0000067) via Oxalacetic acid, Fumaric acid; Tryptophan Metabolism (SMP0000063) via Acetyl-CoA; Pyruvate Metabolism (SMP0000060) via Pyruvic acid, Oxalacetic acid, Acetyl-CoA; Mitochondrial Electron Transport Chain (SMP0000355) via FADH; Malate-Aspartate Shuttle (SMP0000129) via Oxalacetic acid, Oxoglutaric acid; Gluconeogenesis (SMP0000128) via Oxalacetic acid, Oxoglutaric acid, Pyruvic acid; Tyrosine Metabolism (SMP0000006) via Fumaric acid; Glucose-Alanine Cycle (SMP0000127) via Oxoglutaric acid; Propanoate Metabolism (SMP0000016) via Acetyl-CoA, Succinic acid; Arginine and Proline Metabolism (SMP0000020) via Fumaric acid

Proteins:
Mitochondrial pyruvate carrier 1 (MPC1, Q9Y5U8); Succinate dehydrogenase [ubiquinone] flavoprotein subunit, mitochondrial (SDHA, P31040); Succinate dehydrogenase [ubiquinone] cytochrome b small subunit, mitochondrial (SDHD, O14521); Succinate dehydrogenase cytochrome b560 subunit, mitochondrial (SDHC, Q99643); Pyruvate dehydrogenase E1 component subunit beta, mitochondrial (PDHB, P11177); Pyruvate carboxylase, mitochondrial (PC, P11498); Aconitate hydratase, mitochondrial (ACO2, Q99798); Dihydrolipoyllysine-residue succinyltransferase component of 2-oxoglutarate dehydrogenase complex, mitochondrial (DLST, P36957); Succinyl-CoA ligase [GDP-forming] subunit beta, mitochondrial (SUCLG2, Q96I99); Succinyl-CoA ligase [ADP/GDP-forming] subunit alpha, mitochondrial (SUCLG1, P53597); Isocitrate dehydrogenase [NAD] subunit alpha, mitochondrial (IDH3A, P50213); Isocitrate dehydrogenase [NAD] subunit gamma, mitochondrial (IDH3G, P51553); Isocitrate dehydrogenase [NAD] subunit beta, mitochondrial (IDH3B, O43837); Fumarate hydratase, mitochondrial (FH, P07954); Malate dehydrogenase, cytoplasmic (MDH1, P40925); Probable 2-oxoglutarate dehydrogenase E1 component DHKTD1, mitochondrial (DHTKD1, Q96HY7); Pyruvate dehydrogenase E1 component subunit alpha, somatic form, mitochondrial (PDHA1, P08559); Citrate synthase, mitochondrial (CS, O75390); Dihydrolipoyllysine-residue acetyltransferase component of pyruvate dehydrogenase complex, mitochondrial (DLAT, P10515); Dihydrolipoyl dehydrogenase, mitochondrial (DLD, P09622); Succinate dehydrogenase [ubiquinone] iron-sulfur subunit, mitochondrial (SDHB, P21912)

Metabolites:
Acetyl-CoA; Adenosine diphosphate; Adenosine triphosphate; Carbon dioxide; Citric acid; Coenzyme A; Coenzyme Q10; FAD; FADH; Fumaric acid; Guanosine diphosphate; Guanosine triphosphate; Hydrogen Ion; Hydrogen carbonate; Isocitric acid; L-Malic acid; NAD; NADH; Oxalacetic acid; Oxoglutaric acid; Phosphate; Pyruvic acid; QH2; Succinic acid; Succinyl-CoA; Water; cis-Aconitic acid

References:
PMID 3440441, PMID 16746382, PMID 9765291, PMID 18502856, PMID 9325289, PMID 171557, PMID 22628558, PMID 2227443, PMID 2748588, PMID 3034892, PMID 2323578, PMID 1702713, PMID 2376596, PMID 16554811, PMID 3174635, PMID 3191998, PMID 8406489, PMID 3693355